MNXR172069: reaction in the MetaNetX namespace

Reaction: penciclovir (MNXM73087) + H2O2 (MNXM732620) = O2 (MNXM735438) + 6-Deoxypenciclovir (MNXM819665) + H2O (WATER)
Mass and charge balanced.
Compounds:
- penciclovir (MNXM73087; chebi:7956), C10H15N5O3, charge 0, SMILES NC1=NC2=C(N=CN2CCC(CO)CO)C(=O)N1
- H2O2 (MNXM732620; chebi:16240), H2O2, charge 0, SMILES [H]OO[H]
- O2 (MNXM735438; chebi:15379), O2, charge 0, SMILES O=O
- 6-Deoxypenciclovir (MNXM819665; sabiorkM:29927), C10H15N5O2, charge 0, SMILES N=C1N=C2C(=CN1)N=CN2CCC(CO)CO
- H2O (WATER; mnx:WATER), H2O, charge 0, SMILES [H]O[H]
EC numbers: 1.17.3.2 (xanthine oxidase); 1.2.3.1 (aldehyde oxidase)

The same reaction in each source database:
- SABIO-RK 14169: H2O + O2 + 6-Deoxypenciclovir = H2O2 + Penciclovir
